fatty acid beta-oxidation I in Acinetobacter baylyi ADP1
Subsystem of OptFlux repository model iAbaylyiV4, a genome-scale metabolic model of Acinetobacter baylyi ADP1. It holds 1 reaction and 1 gene.
The model file names no subsystems; reactions are grouped by the subsystem or pathway that their identifiers have in BiGG, VMH, KEGG or MetaCyc, so a group may be only a fragment of its pathway.

reaction | equation | compartment | EC | gene rule | PMID
dodecenoyl-coa delta-isomerase | cis-dodec-3-enoyl-coa ⇌ trans-dodec-2-enoyl-coa | cytosol | - | fadB | -